PKCι drives both common and lineage-specific oncogenic pathways in lung cancer
Protein kinase Cι: A versatile oncogene in the lung. Alan P. Fields, et al. Mol Cell Oncol. 2018;5(5):e1190886. PMC6154840, F1

PKCι drives both common and lineage-specific oncogenic pathways in lung cancer. In KRAS-driven lung adenocarcinoma (KRAS-driven LADC) PKCι acts as a critical downstream KRAS effector, activating a novel PKCι-ELF3-NOTCH3 signaling axis that establishes and maintains a KRAS-driven LADC TIC phenotype. In lung squamous cell carcinoma (LSCC) harboring 3q26 amplification, the 3q26 genes PRKCI, SOX2, and ECT2 are coordinately amplified and overexpressed, leading to lineage-specific activation of a PKCι-SOX2-HHAT signaling axis. This pathway drives a Hedgehog-dependent LSCC tumor-initiating cell (TIC) phenotype characterized by highly aggressive tumorigenic and invasive behavior and enhanced survival and chemoresistance. The PKCι gene target GLI1 is a major effector of this pathway. PKCι also activates a PKCι-ECT2-RAC1-MEK-ERK signaling pathway that drives transformed growth and invasion of both KRAS LADC and LSCC cells. The PKCι target matrix metalloproteinase 10 (MMP10) is a major effector of this pathway. The PKCι inhibitor auranofin exhibits antitumor activity against both LSCC and KRAS-driven LADC, and exhibits lineage-specific synergistic activity when combined with a NOTCH inhibitor in KRAS-driven LADC and a SMO inhibitor in LSCC.

Candidate Homo sapiens genes, from OCR of the figure and alias matching: KRAS, SHH, SMO, PTCH1, HHAT, SOX2, SUFU, ELF3, ECT2, RAC1, PAK1, GLI1, MMP10, HEY
